5,10,15,20-tetrakis(N-methyl-4'-pyridyl)porphyrinato-iron(III)
Mus musculus, Comparative Toxicogenomics Database, MeSH C492721

Interactions in context:
- 5,10,15,20-tetrakis(N-methyl-4'-pyridyl)porphyrinato-iron(III) inhibits the reaction [Doxorubicin results in increased cleavage of and results in increased activity of CASP3 protein] (PMID 19286953)
- 5,10,15,20-tetrakis(N-methyl-4'-pyridyl)porphyrinato-iron(III) inhibits the reaction [Doxorubicin results in increased expression of CASP3 mRNA] (PMID 19286953)
- 5,10,15,20-tetrakis(N-methyl-4'-pyridyl)porphyrinato-iron(III) inhibits the reaction [Doxorubicin results in increased expression of CASP9 mRNA] (PMID 19286953)
- 5,10,15,20-tetrakis(N-methyl-4'-pyridyl)porphyrinato-iron(III) inhibits the reaction [Doxorubicin results in increased expression of MMP2 mRNA] (PMID 19286953)
- 5,10,15,20-tetrakis(N-methyl-4'-pyridyl)porphyrinato-iron(III) inhibits the reaction [Doxorubicin results in increased activity of PARP1 protein] (PMID 19286953)
